UDP-N-acetyl-alpha-D-glucosamine biosynthesis in Gloeothece citriformis (strain PCC 7424) (Cyanothece sp. (strain PCC 7424))

Class: Nucleotide-sugar biosynthesis

Sub-pathway: N-acetyl-alpha-D-glucosamine 1-phosphate from alpha-D-glucosamine 6-phosphate (route II)
Step 2 of 2: Bifunctional protein GlmU, gene glmU (PCC7424_5279), UniProt B7KIE0, EC 2.7.7.23, 2.3.1.157
  alpha-D-glucosamine 1-phosphate + acetyl-CoA = N-acetyl-alpha-D-glucosamine 1-phosphate + CoA + H(+) [RHEA:13725]
  N-acetyl-alpha-D-glucosamine 1-phosphate + UTP + H(+) = UDP-N-acetyl-alpha-D-glucosamine + diphosphate [RHEA:13509]
  Cofactors: Mg(2+)
  Location: Cytoplasm
  Evidence for the pathway: by sequence model

Sub-pathway: UDP-N-acetyl-alpha-D-glucosamine from N-acetyl-alpha-D-glucosamine 1-phosphate
Step 1 of 1: Bifunctional protein GlmU, gene glmU (PCC7424_5279), UniProt B7KIE0, EC 2.7.7.23, 2.3.1.157
  alpha-D-glucosamine 1-phosphate + acetyl-CoA = N-acetyl-alpha-D-glucosamine 1-phosphate + CoA + H(+) [RHEA:13725]
  N-acetyl-alpha-D-glucosamine 1-phosphate + UTP + H(+) = UDP-N-acetyl-alpha-D-glucosamine + diphosphate [RHEA:13509]
  Cofactors: Mg(2+)
  Location: Cytoplasm
  Evidence for the pathway: by sequence model
